EC 3.4.21.97: assemblin (BRENDA) (part 1 of 4)
Reaction: Cleaves -Ala-/-Ser- and -Ala-/-Ala- bonds in the scaffold protein
Class: Hydrolases > Acting on peptide bonds (peptidases) > Serine endopeptidases
Synonyms: Assemblin, assembly protein precursor-processing proteinase, cytomegalovirus protease, cytomegalovius maturational protease, cytomeglovirus protease, HCMV protease, Herpes simplex virus 1 proteinase Pra, Herpes simplex virus endopeptidase, HHV-6 proteinase, hMCV, HSV 1 protease, HSV-1, HSV-1 protease, HSV-2, human cytomegalovirus maturational protease, human cytomegalovirus maturational proteinase, human cytomegalovirus protease, human cytomegalovirus proteinase, maturation proteinase, proteinase, assembly protein precursor-processing, pUL80a, SFA, Varicella-zoster virus gene 33 proteinase

Protein:
- Human betaherpesvirus 5, Bovine alphaherpesvirus 1, Equid alphaherpesvirus 1, equine herpesvirus type 2, Herpes simplex virus, Human alphaherpesvirus 1, Human alphaherpesvirus 2, Saimiriine gammaherpesvirus 2, Suid alphaherpesvirus 1, Human betaherpesvirus 6, Human gammaherpesvirus 4, Human alphaherpesvirus 3, Cytomegalovirus [Kan 1998, Darke 1998, Jupp 1998a, Jupp 1998b, McMillan 1998, Chen 1996, Holwerda 1999, Yoakim 1998, Tomasselli 1996, McKercher 1997, Gibson 1997, Hall 1997, Bonneau 1997, Hoog 1997, Margosiak 1996, Shieh 1996, Tong 1996, Snyder 1996, LaFemina 1996, Darke 1996, Darke 1994, Hall 1996, Burck 1994, Smith 1994, Tigue 1996]
- further papers [Donaghy 1995, McMillan 1997, Qian 2000, Khayat 2001, Khayat 2003, Khayat 2004, Borthwick 2000, Borthwick 2002, Borthwick 2003, Chan 2002, Batra 2001, de Oliveira 2003, geitmann 2004, Loveland 2005, Cottier 2006, Fernandes de Oliveira 2007, Brignole 2007, Fernandes 2011, Gable 2014, Sabit 2013, Yang 2012]
- Kaposi's sarcoma-associated herpesvirus; Human gammaherpesvirus 8 [Gable 2014]
- bioinformatic analyses identify SFA homologs in three subgroups of the alveolates, namely the apicomplexans, ciliates, and dinoflagellates, as well as in two subgroups of the stramenopiles, namely the diatoms and oomycetes; Paramecium tetraurelia, Perkinsus marinus, Phaeodactylum tricornutum, Phytophthora infestans, Phytophthora nicotianae, Phytophthora ramorum, Phytophthora sojae, Tetrahymena thermophila, Thalassiosira pseudonana [Harper 2009]
- Q83417; Suid alphaherpesvirus 1, Suid alphaherpesvirus 1 Kaplan [Zuehlsdorf 2015]

Reaction and mechanism:
- Cleaves -Ala-/-Ser- and -Ala-/-Ala- bonds in the scaffold protein (serine protease that operates by an induced-fit mechanism); Human betaherpesvirus 5 [de Oliveira 2003]

Natural substrates and products:
- the production of infectious cytomegalovirus requires neither I-site cleavage of assemblin nor the presence of assemblin in mature virion; Human betaherpesvirus 5 [Chan 2002]
- assembly protein precursor of CMV (pAP) + H2O -> ?; Cytomegalovirus [Fernandes 2011]
- assembly protein precursor of cytomegalovirus + H2O -> ? (the enzyme is essential for virus replication and functions during capsid assembly from pAP, i.e. assembly protein precursor); Human betaherpesvirus 5 [Hall 1996]
- pPR + H2O -> ? (one substrate used in this study is pPR itself inactivated by replacing its catalytic nucleophile (S132A)); Cytomegalovirus [Fernandes 2011]

Substrates and products:
- substrate specificity, overview; Human betaherpesvirus 5 [Gibson 1997]
- 4-(4'-dimethylaminophenazo)benzoic acid-RGVVNAS-2-aminobutanoyl-RLN-5-[(2'-aminoethyl)-amino]-naphthalene-1-sulfonic acid + H2O -> 4-(4'-dimethylaminophenazo)benzoic acid-RGVVNA + S-2-aminobutanoyl-RLN-5-[(2'-aminoethyl)-amino]-naphthalene-1-sulfonic acid; Human betaherpesvirus 6 [Tigue 1996]
- 4-(4'-dimethylaminophenazo)benzoic acid-RGVVNAS-2-aminobutanoyl-RLN-5-[(2'-aminoethyl)-amino]-naphthalene-1-sulfonic acid + H2O -> 4-(4'-dimethylaminophenazo)benzoic acid-RGVVNA + Ser-2-aminobutanoyl-RLN-5-[(2'-aminoethyl)-amino]-naphthalene-1-sulfonic acid; Human betaherpesvirus 5 [Tigue 1996]
- 4-(4'-dimethylaminophenazo)benzoic acid-RGVVNAS-2-aminobutanoyl-RLN-5-[(2'-aminoethyl)-amino]-naphthalene-1-sulfonic acid + H2O -> ?; Human betaherpesvirus 5 [Tigue 1996]
- 4-(4'-dimethylaminophenazo)benzoic acid-RGVVNASSRLA-5-[(2'-aminoethyl)-amino]-naphthalene-1-sulfonic acid + H2O -> 4-(4'-dimethylaminophenazo)benzoic acid-RGVVNA + SSRLA-5-[(2'-aminoethyl)-amino]-naphthalene-1-sulfonic acid; Human betaherpesvirus 5 [Darke 1996]
- 4-(4'-dimethylaminophenylazo)benzoyl-Arg-Gly-Val-Val-Asn-Ala-Ser-Ser-Arg-Leu-Ala((2'-aminoethyl)amino-naphthalene-1)sulfonic acid + H2O -> 4-(4'-dimethylaminophenylazo)benzoyl-Arg-Gly-Val-Val-Asn-Ala + Ser-Ser-Arg-Leu-Ala((2'-aminoethyl)amino-naphthalene-1)sulfonic acid; Human betaherpesvirus 5 [Khayat 2004]
- 4-(4'-dimethylaminophenylazo)benzoyl-Arg-Gly-Val-Val-Asn-Ala-Ser-Ser-Arg-Leu-Ala-5-((2'-aminoethyl)amino)-naphthalene-1-sulfonic acid + H2O -> 4-(4'-dimethylaminophenylazo)benzoyl-Arg-Gly-Val-Val-Asn-Ala + Ser-Ser-Arg-Leu-Ala-5-((2'-aminoethyl)amino)-naphthalene-1-sulfonic acid; Human betaherpesvirus 5 [Khayat 2001]
- 4-(4'-dimethylaminophenylazo)benzoyl-Arg-Gly-Val-Val-Asn-Ala-Ser-Ser-Arg-Leu-Ala-5-((2'-aminoethyl)amino)-naphthalene-1-sulfonic acid + H2O -> 4-(4'-dimethylaminophenylazo)benzoyl-Arg-Gly-Val-Val-Asn-Ala + Ser-Ser-Arg-Leu-Ala-5-((2'-aminoethyl)amino)-naphthalene-1-sulfonic acid (studies of substrate-induced conformational changes in human cytomegalovirus protease using optical biosensor technology); Human betaherpesvirus 5 [geitmann 2004]
- 4-[[4'-(dimethylamino)phenyl]azo]-benzoyl-Arg-Gly-Val-Val-Asn-Ala-Ser-Ser-Arg-Leu-Ala-5-[(2'-aminoethyl)-amino]naphthalenesulfonic acid + H2O -> 4-[[4'-(dimethylamino)phenyl]azo]-benzoyl-Arg-Gly-Val-Val-Asn-Ala + Ser-Ser-Arg-Leu-Ala-5-[(2'-aminoethyl)-amino]naphthalenesulfonic acid; Human betaherpesvirus 5 [Batra 2001]
- Abz-GVVNASSRLAY(NO2)G + H2O -> anthranilamide-GVVNA + SSRLAY(NO2)G; Human betaherpesvirus 5 [Margosiak 1996]
- Abz-VVNASSLY(3-NO2)R-OH + H2O -> Abz-VVNA + SSLY(3-NO2)R-OH; Human betaherpesvirus 5 [Bonneau 1997]
- ac-GVVNASARL-NH2 + H2O -> ?; Human betaherpesvirus 5 [Holwerda 1999]
- ac-RWGVVNAS-L-alpha-aminobutanoyl-RLATR-NH2 + H2O -> ?; Human betaherpesvirus 5 [Darke 1996]
- acetyl-Cys-tert-butylglycine-tert-butylglycine-Asn(Me)2-Ala-7-amido-4-methylcoumarin + H2O -> acetyl-Cys-tert-butylglycine-tert-butylglycine-Asn(Me)2-Ala + 7-amino-4-methylcoumarin; Human betaherpesvirus 5 [Khayat 2004]
- acetyl-L-Gln-L-Ala-gancyclovir + H2O -> acetyl-L-Gln-L-Ala + ganciclovir (dipeptide prodrugs of ganciclovir); Human betaherpesvirus 5 [Sabit 2013]
- AEAGALVNASSAAHVDV-NH2 + H2O -> AEAGALVNA + SSAAHVDV-NH2; Human alphaherpesvirus 1 [McKercher 1997]
- ALVNASSAAHVDV-NH2 + H2O -> ALVNA + SSAAHVDV-NH2; Human alphaherpesvirus 1 [Darke 1994]
- biotinyl-RGVVNASSRLAK-fluorescein isothiocyanate + H2O -> biotinyl-RGVVNA + SSRLAK-fluorescein isothiocyanate; Human betaherpesvirus 5 [Smith 1994]
- cytomegalovirus assembly protein precursor + H2O -> ? (cleavage at the C-terminal maturation site, i.e. M-site, between Ala643-Ser644, autoproteolytic cleavage at the R-site between Ala256-Ser257, internal cleavage sites, i.e. I-sites are Ala143-Ala144, Ala209-Ser210, cleavage occurs at the M-site first, followed by the R-site and then the I-sites); Human betaherpesvirus 5 [Chen 1996]
- GVVNASCRLA + H2O -> GVVNA + SCRLA; Human betaherpesvirus 5 [Margosiak 1996, LaFemina 1996]
- HTYLQASEKFKM-NH2 + H2O -> HTYLQA + SEKFKM-NH2; Human alphaherpesvirus 1 [Darke 1994]
- HTYLQASEKFMW-NH2 + H2O -> HTYLQA + SEKFMW-NH2; Human alphaherpesvirus 1 [Darke 1994]
- N-(5'-phosphoribosyl)anthranilate isomerase + H2O -> ? (site-specific cleavage and functional inactivation of the N-(5'-phosphoribosyl)anthranilate isomerase, thereby leading to an arrest of cell proliferation. Coexpressing N-(5'-phosphoribosyl)anthranilate isomerase1194-M with the protease exhibits a growth reduction of 35%. N-(5'-phosphoribosyl)anthranilate isomerase1132-M- as well as N-(5'-phosphoribosyl)anthranilate isomerase1165-M-expressing cells do not show growth reduction upon coexpressing HCMV protease, thus no cleavage occurs. Cells expressing the modified N-(5'-phosphoribosyl)anthranilate isomerase1194-Me together with the active protease show 85% reduction of cell proliferation, is cleaved in a sequence-specific manner); Human betaherpesvirus 5 [Cottier 2006]
- RGVVNASSRLAK + H2O -> RGVVNA + SSRLAK; Human betaherpesvirus 5 [Burck 1994]
- RGVVNASSRLAK + H2O -> RGVVNA + SSRLAK (substrate mimicking M-site substrate); Human betaherpesvirus 5 [Tomasselli 1996]
- simian cytomegalovirus precursor assembly protein + H2O -> assembly protein (assemblin and its precursor, pPR, have comparable enzymatic activities); Human betaherpesvirus 5 [Brignole 2007]
- succinyl-LVNAS-2-aminobutyryl-Arg-NH2 + H2O -> succinyl-LVNA + Ser-2-aminobutyryl-Arg-NH2; Human betaherpesvirus 5 [Tigue 1996]
- succinyl-LVNAS-2-aminobutyryl-EPT-NH2 + H2O -> ?; Human betaherpesvirus 5 [Tigue 1996]
- succinyl-LVNAS-2-aminobutyryl-EPT-NH2 + H2O -> succinyl-LVNA + Ser-2-aminobutyryl-EPT-NH2 + H2O; Human betaherpesvirus 5 [Tigue 1996]
- succinyl-LVNAS-2-aminobutyryl-EPT-NH2 -> succinyl-LVNA + S-2-aminobutyryl-EPT-NH2; Human betaherpesvirus 6 [Tigue 1996]
- succinyl-RRILNASLAPE-NH2 + H2O -> succinyl-RRILNA + SLAPE-NH2; Human betaherpesvirus 5 [Tigue 1996]
- succinyl-RRILNASLAPE-NH2 -> succinyl-RRILNA + SLAPE-NH2; Human betaherpesvirus 6 [Tigue 1996]
- succinyl-RRYIKASEPPV-NH2 + H2O -> succinyl-RRYIKA + SEPPV-NH2; Human betaherpesvirus 5, Human betaherpesvirus 6 [Tigue 1996]
- succinyl-SYVKASVS-NH2 + H2O -> succinyl-SYVKA + SVS-NH2; Human betaherpesvirus 5, Human betaherpesvirus 6 [Tigue 1996]
- succinyl-VVNAS-2-aminobutyryl-R-NH2 + H2O -> succinyl-VVNA + S-2-aminobutyryl-R-NH2; Human betaherpesvirus 5, Human betaherpesvirus 6 [Tigue 1996]
- succinyl-YVKASEPLA-NH2 + H2O -> succinyl-YVKA + SEPLA-NH2; Human betaherpesvirus 5, Human betaherpesvirus 6 [Tigue 1996]
- SYVKASVSPE + H2O -> SYVKA + SVSPE; Human betaherpesvirus 5 [Burck 1994]
- SYVKASVSPE + H2O -> SYVKA + SVSPE (substrate mimicking R-site substrate); Human betaherpesvirus 5 [Tomasselli 1996]

Activators (+):
- self-interaction of pPR through its scaffolding domain plays an important role in activating the enzyme; Human betaherpesvirus 5 [Brignole 2007]
- citrate (enhancement of activity in absence of glycerol); Human betaherpesvirus 5 [Margosiak 1996]
- glycerol (promotes HCMV protease dimerization and subsequent proteolytic activity); Human betaherpesvirus 5 [Cottier 2006]

Inhibitors (-):
- not inhibited by NaCl, CaCl2, EDTA, the enzyme does not contain enzymatically important cysteine residues or disulfide linkages; Human betaherpesvirus 5 [Gibson 1997]
- the enzyme is inactivated by chemical crosslinking, indicating that the structural flexibility is essential for this enzyme; Human betaherpesvirus 5 [geitmann 2004]
- (2S)-2-[[(3aS,6S,6aR)-4-(1,3-benzothiazol-2-yl)-6-methyl-5-oxohexahydropyrrolo[3,2-b]pyrrol-1(2H)-yl]carbonyl]-N-(4-isopropylphenyl)pyrrolidine-1-carboxamide (IC50: 0.00018 mM); Human betaherpesvirus 5 [Borthwick 2003]
- (2S)-2-[[(3aS,6S,6aR)-4-(4-chloro-1,3-benzothiazol-2-yl)-6-methyl-5-oxohexahydropyrrolo[3,2-b]pyrrol-1(2H)-yl]carbonyl]-N-(4-isopropylphenyl)pyrrolidine-1-carboxamide (IC50: 0.00029 mM); Human betaherpesvirus 5 [Borthwick 2003]
- (2S)-2-[[(3aS,6S,6aR)-4-(4-methoxy-1,3-benzothiazol-2-yl)-6-methyl-5-oxohexahydropyrrolo[3,2-b]pyrrol-1(2H)-yl]carbonyl]-N-(4-isopropylphenyl)pyrrolidine-1-carboxamide (IC50: 0.00024 mM); Human betaherpesvirus 5 [Borthwick 2003]
- (2S)-2-[[(3aS,6S,6aR)-4-(4-methoxy-7-methyl-1,3-benzothiazol-2-yl)-6-methyl-5-oxohexahydropyrrolo[3,2-b]-pyrrol-1(2H)-yl]carbonyl]-N-(4-isopropylphenyl)pyrrolidine-1-carboxamide (IC50: 0.0011 mM); Human betaherpesvirus 5 [Borthwick 2003]
- (2S)-2-[[(3aS,6S,6aR)-4-(5-chloro-1,3-benzothiazol-2-yl)-6-methyl-5-oxohexahydropyrrolo[3,2-b]pyrrol-1(2H)-yl]carbonyl]-N-(4-isopropylphenyl)pyrrolidine-1-carboxamide (IC50: 0.00046 mM); Human betaherpesvirus 5 [Borthwick 2003]
- (2S)-2-[[(3aS,6S,6aR)-4-(5-methoxy-1,3-benzothiazol-2-yl)-6-methyl-5-oxohexahydropyrrolo[3,2-b]pyrrol-1(2H)-yl]carbonyl]-N-(4-isopropylphenyl)pyrrolidine-1-carboxamide (IC50: 0.00023 mM); Human betaherpesvirus 5 [Borthwick 2003]
- (2S)-2-[[(3aS,6S,6aR)-4-(5-methoxy[1,3]thiazolo[5,4-b]-pyridin-2-yl)-6-methyl-5-oxohexahydropyrrolo[3,2-b]pyrrol-1(2H)-yl]carbonyl]-N-(4-isopropylphenyl)pyrrolidine-1-carboxamide (IC50: 0.00087 mM); Human betaherpesvirus 5 [Borthwick 2003]
- (2S)-2-[[(3aS,6S,6aR)-4-(6-ethylcarboxylate-1,2-benzothiazol-2-yl)-6-methyl-5-oxohexahydropyrrolo[3,2-b]-pyrrol-1(2H)yl]carbonyl]-N-(4-isopropylphenyl)pyrrolidine-1-carboxamide (IC50: 0.00035 mM); Human betaherpesvirus 5 [Borthwick 2003]
- (2S)-2-[[(3aS,6S,6aR)-4-(6-fluoro-1,3-benzothiazol-2-yl)-6-methyl-5-oxohexahydropyrrolo[3,2-b]pyrrol-1(2H)-yl]carbonyl]-N-(4-isopropylphenyl)pyrrolidine-1-carboxamide (IC50: 0.00036 mM); Human betaherpesvirus 5 [Borthwick 2003]
- (2S)-2-[[(3aS,6S,6aR)-4-(6-methoxy-1,3-benzothiazol-2-yl)-6-methyl-5-oxohexahydropyrrolo[3,2-b]pyrrol-1(2H)-yl]carbonyl]-N-(4-isopropylphenyl)pyrrolidine-1-carboxamide (IC50: 0.00022 mM); Human betaherpesvirus 5 [Borthwick 2003]
- (2S)-2-[[(3aS,6S,6aR)-4-(cyclopropylcarbonyl)-6-meth-yl5-oxohexahydropyrrolo[3,2-b]pyrrol-1(2H)-yl]carbonyl]-N-(4-isopropoxyphenyl)pyrrolidine-1-carboxamide (IC50: 0.00018 mM); Human betaherpesvirus 5 [Borthwick 2003]
- (2S)-2-[[(3aS,6S,6aR)-4-(cyclopropylcarbonyl)-6-methyl-5-oxohexahydropyrrolo[3,2-b]pyrrol-1(2H)-yl]carbonyl]-N-(1-naphthyl)pyrrolidine-1-carboxamide (IC50: 0.00065 mM); Human betaherpesvirus 5 [Borthwick 2003]
- (2S)-2-[[(3aS,6S,6aR)-4-(cyclopropylcarbonyl)-6-methyl-5-oxohexahydropyrrolo[3,2-b]pyrrol-1(2H)-yl]carbonyl]-N-(2-isopropylphenyl)pyrrolidine-1-carboxamide (0.00047 mM); Human betaherpesvirus 5 [Borthwick 2003]
- (2S)-2-[[(3aS,6S,6aR)-4-(cyclopropylcarbonyl)-6-methyl-5-oxohexahydropyrrolo[3,2-b]pyrrol-1(2H)-yl]carbonyl]-N-(3-chlorophenyl)pyrrolidine-1-carboxamide (IC50: 0.0014 mM); Human betaherpesvirus 5 [Borthwick 2003]
- (2S)-2-[[(3aS,6S,6aR)-4-(cyclopropylcarbonyl)-6-methyl-5-oxohexahydropyrrolo[3,2-b]pyrrol-1(2H)-yl]carbonyl]-N-(4-chlorophenyl)pyrrolidine-1-carboxamide (IC50: 0.00026 mM); Human betaherpesvirus 5 [Borthwick 2003]
- (2S)-2-[[(3aS,6S,6aR)-4-(cyclopropylcarbonyl)-6-methyl-5-oxohexahydropyrrolo[3,2-b]pyrrol-1(2H)-yl]carbonyl]-N-(4-isopropylphenyl)pyrrolidine-1-carboxamide (IC50: 0.0002 mM); Human betaherpesvirus 5 [Borthwick 2003]
- (2S)-2-[[(3aS,6S,6aR)-4-(cyclopropylcarbonyl)-6-methyl-5-oxohexahydropyrrolo[3,2-b]pyrrol-1(2H)-yl]carbonyl]-N-(4-propoxyphenyl)pyrrolidine-1-carboxamide (IC50: 0.00021 mM); Human betaherpesvirus 5 [Borthwick 2003]
- (2S)-2-[[(3aS,6S,6aR)-4-(cyclopropylcarbonyl)-6-methyl-5-oxohexahydropyrrolo[3,2-b]pyrrol-1(2H)-yl]carbonyl]-N-[3-(trifluoromethyl)phenyl]pyrrolidine-1-carboxamide (0.00059 mM); Human betaherpesvirus 5 [Borthwick 2003]
- (2S)-2-[[(3aS,6S,6aR)-4-(cyclopropylcarbonyl)-6-methyl-5-oxohexahydropyrrolo[3,2-b]pyrrol-1(2H)-yl]carbonyl]-N-[4-(trifluoromethyl)phenyl]pyrrolidine-1-carboxamide (IC50: 0.00023 mM); Human betaherpesvirus 5 [Borthwick 2003]
- (2S)-2-[[(3aS,6S,6aR)-4-[(-cis-2,3-dimethylcyclopropyl)-cis-carbony]-6-methyl-5-oxohexahydropyrrolo[3,2-b]pyrrol-1(2H)-yl]carbonyl]-N-(4-isopropylphenyl)pyrrolidine-1-carboxamide (IC50: 0.0003 mM); Human betaherpesvirus 5 [Borthwick 2003]
- (2S)-2-[[(3aS,6S,6aR)-4-[(-cis-2,3-dimethylcyclopropyl)-cis-carbonyl]-6-methyl-5-oxohexahydropyrrolo[3,2-b]pyrrol-1(2H)-yl]carbonyl]-N-(4-isopropylphenyl)pyrrolidine-1-carboxamide; Human betaherpesvirus 5 [Borthwick 2003]
- (2S)-2-[[(3aS,6S,6aR)-4-[(-cis-2,3-dimethylcyclopropyl)-trans-carbonyl]-6-methyl-5-oxohexahydropyrrolo[3,2-b]pyrrol-1(2H)-yl]carbonyl]-N-(4-isopropylphenyl)pyrrolidine-1-carboxamide (IC50: 0.0018 mM); Human betaherpesvirus 5 [Borthwick 2003]
- (2S)-2-[[(3aS,6S,6aR)-4-[5-[(difluoromethyl)sulfonyl]-1,3-benzothiazol-2-yl]-6-methyl-5-oxohexahydropyrrolo-[3,2-b]pyrrol-1(2H)-yl]carbonyl]-N-(4-isopropylphenyl)-pyrrolidine-1-carboxamide (IC50: 0.00021 mM); Human betaherpesvirus 5 [Borthwick 2003]
- (2S)-2-[[(3aS,6S,6aR)-4-[6-(hydroxymethyl)-1,3-benzothiazol-2-yl]-6-methyl-5-oxohexahydropyrrolo[3,2-b]-pyrrol-1(2H)-yl]carbonyl]-N-(4-isopropylphenyl)pyrrolidine-1-carboxamide (IC50: 0.00031 mM); Human betaherpesvirus 5 [Borthwick 2003]
- (2S)-2-[[(3aS,6S,6aR)-6-methyl-4-(4-nitrophenyl)-5-oxohexahydropyrrolo[3,2-b]pyrrol-1(2H)-yl]carbonyl]-N-(4-isopropylphenyl)pyrrolidine-1-carboxamide (IC50: 0.0087 mM); Human betaherpesvirus 5 [Borthwick 2003]
- (2S)-2-[[(3aS,6S,6aR)-6-methyl-4-(6-nitro-1,3-benzothiazol-2-yl)-5-oxohexahydropyrrolo[3,2-b]pyrrol-1(2H)-yl]-carbonyl]-N-(4-isopropylphenyl)pyrrolidine-1-carboxamide (IC50: 0.00039 mM); Human betaherpesvirus 5 [Borthwick 2003]
- (2S)-2-[[(3aS,6S,6aR)-6-methyl-5-oxo-4-(1,3-thiazol-2-yl)hexahydropyrrolo[3,2-b]pyrrol-1(2H)yl]carbonyl]-N-(4-isopropylphenyl)pyrrolidine-1-carboxamide (IC50: 0.0015 mM); Human betaherpesvirus 5 [Borthwick 2003]
- (2S)-2-[[(3aS,6S,6aR)-6-methyl-5-oxo-4-[(2,2,3,3-tetramethylcyclopropyl)carbonyl]hexahydropyrrolo[3,2-b]pyrrol-1(2H)-yl]carbonyl]-N-(4-isopropylphenyl)pyrrolidine-1-carboxamide (IC50: above 0.02 mM); Human betaherpesvirus 5 [Borthwick 2003]
- (2S)-2-[[(3aS,6S,6aR)-6-methyl-5-oxo-4-[1,3]thiazolo-[5,4-b]pyridin-2-ylhexahydropyrrolo[3,2-b]pyrrol-1(2H)-yl]carbonyl]-N-(4-isopropylphenyl)pyrrolidine-1-carboxamide (IC50: 0.00029 mM); Human betaherpesvirus 5 [Borthwick 2003]
- (2S)-2-[[(3aS,6S,6aR)-6-methyl-5-oxo-4-[6-(trifluoromethoxy)-1,3-benzothiazol-2-yl]hexahydropyrrolo[3,2-b]pyrrol-1(2H)-yl]carbonyl]-N-(4-isopropylphenyl)pyrrolidine-1-carboxamide (IC50: 0.00046 mM); Human betaherpesvirus 5 [Borthwick 2003]
- (3aR,6R,6aS)-4-Acetyl-6-methyl-5-oxohexahydropyrrolo-[3,2-b]pyrrole-1-carboxylic acid benzyl ester (IC50: above 1 mM); Human betaherpesvirus 5 [Borthwick 2002]
- (3aS,6S,6aR)-4-(2-Etoxy-acetyl)-6-methyl-5-oxohexahydropyrrolo-[3,2-b]pyrrole-1-carboxylic acid benzyl ester (IC50: 0.006 mM); Human betaherpesvirus 5 [Borthwick 2002]
- (3aS,6S,6aR)-4-Acetyl-6-methyl-5-oxohexahydropyrrolo-[3,2-b]pyrrole-1-carboxylic acid benzyl ester (IC50: 0.11 mM; IC50: 0.79 mM); Human betaherpesvirus 5 [Borthwick 2002]
- (3R,3aS,6aR)-1-Acetyl-3-methyl-4-([(2S)-1-[(4-methylphenyl) sulfonyl]pyrrolidin-2-yl]carbonyl)hexahydropyrrolo[3,2-b]pyrrol-2-one (IC50: 0.159 mM); Human betaherpesvirus 5 [Borthwick 2002]
- (3R,3aS,6aR)-1-Acetyl-4-[((2S)-1-[[5-(dimethylamino)-1-naphthyl] sulfonyl]pyrrolidin-2-yl)carbonyl]-3-methylhexahydropyrrolo[3,2-b]pyrrol-2(1H)-one (IC50: above 0.5 mM); Human betaherpesvirus 5 [Borthwick 2002]
- (3R,3aS,6aR)-1-Acetyl-4-[[(2S)-1-benzoylpyrrolidin-2-yl]carbonyl]-3-methylhexahydropyrrolo[3,2-b]pyrrol-2-one (IC50: above 0.5 mM); Human betaherpesvirus 5 [Borthwick 2002]
- (3S,3aR,6aS)-1-(cyclopropylcarbonyl)-3-methyl-4-[[(2S)-(2-naphthylsulfonyl)pyrrolidin-2-yl]carbonyl]-hexahydropyrrolo[3,2-b]pyrrol-2(1H)-one (IC50: below 0.00019 mM); Human betaherpesvirus 5 [Borthwick 2003]
- (3S,3aR,6aS)-1-(cyclopropylcarbonyl)-3-methyl-4-[[(2S)-1-(1-naphthylsulfonyl)pyrrolidin-2-yl]carbonyl]-hexahydropyrrolo[3,2-b]pyrrol-2(1H)-one (IC50: 0.00037 mM); Human betaherpesvirus 5 [Borthwick 2003]
- (3S,3aR,6aS)-1-(cyclopropylcarbonyl)-3-methyl-4-[[(2S)-1-(4-propoxybenzoyl)pyrrolidin-2-yl]carbonyl]-hexahydropyrrolo[3,2-b]pyrrol-2(1H)-one (IC50: 0.00054 mM); Human betaherpesvirus 5 [Borthwick 2003]
- (3S,3aR,6aS)-1-(cyclopropylcarbonyl)-3-methyl-4-[[(2S)-1-[(4-propoxyphenyl)sulfonyl]pyrrolidin-2-yl]-carbonyl]hexahydropyrrolo[3,2-b]pyrrol-2(1H)-one (IC50: 0.00023 mM); Human betaherpesvirus 5 [Borthwick 2003]
- (3S,3aR,6aS)-1-(cyclopropylcarbonyl)-3-methyl-4-[[(2S)1-(phenylsulfonyl)pyrrolidin-2-yl]carbonyl]-hexahydropyrrolo[3,2-b]pyrrol-2(1H)-one (IC50: 0.0018 mM); Human betaherpesvirus 5 [Borthwick 2003]
- (3S,3aR,6aS)-1-(Cyclopropylcarbonyl)-4-([(2S)-1-[(3-isopropoxyphenyl)sulfonyl]pyrrolidin-2-yl]carbonyl)-3-methylhexahydropyrrolo[3,2-b]pyrrol-2-one (IC50: 0.065 mM); Human betaherpesvirus 5 [Borthwick 2002]
- (3S,3aR,6aS)-1-(Cyclopropylcarbonyl)-4-[((2S)-1-[[5-(dimethylamino)-1-naphthyl]sulfonyl]pyrrolidin-2-yl)carbonyl]-3-methylhexahydropyrrolo[3,2-b]pyrrol-2-one (IC50: 0.00034 mM); Human betaherpesvirus 5 [Borthwick 2002]
- (3S,3aR,6aS)-1-(cyclopropylcarbonyl)-4-[[(2S)-1-(4-isopropylbenzoyl)pyrrolidin-2-yl]carbonyl]-3-methylhexahydropyrrolo[3,2-b]pyrrol-2(1H) (IC50: 0.00039 mM); Human betaherpesvirus 5 [Borthwick 2003]
- (3S,3aR,6aS)-1-(cyclopropylcarbonyl)-4-[[(2S)-1-[(3-isopropoxyphenyl)sulfonyl]pyrrolidin-2-yl]carbonyl]-3-methylhexahydropyrrolo[3,2-b]pyrrol-2(1H)-one (IC50: 0.065 mM); Human betaherpesvirus 5 [Borthwick 2003]
- (3S,3aR,6aS)-1-(cyclopropylcarbonyl)-4-[[(2S)-1-[(4-isopropoxyphenyl)sulfonyl]pyrrolidin-2-yl]carbonyl]-3-methylhexahydropyrrolo[3,2-b]pyrrol-2(1H)-one (IC50: 0.0004 mM); Human betaherpesvirus 5 [Borthwick 2003]
- (3S,3aR,6aS)-1-(cyclopropylcarbonyl)-4-[[(2S)-1-[(4-isopropylphenyl)sulfonyl]pyrrolidin-2-yl]carbonyl]-3-methylhexahydropyrrolo[3,2-b]pyrrol-2(1H)-one (IC50: 0.00046 mM); Human betaherpesvirus 5 [Borthwick 2003]
- (3S,3aR,6aS)-1-(cyclopropylcarbonyl)-4-[[(2S)-1-[[5-(dimethylamino)-1-naphthyl]sulfonyl]pyrrolidin-2-yl]-carbonyl]-3-methylhexahydropyrrolo[3,2-b]pyrrol-2(1H)-one (IC50: 0.00034 mM); Human betaherpesvirus 5 [Borthwick 2003]
- (3S,3aR,6aS)-1-(cyclopropylcarbonyl)-4-[[(2S)-1-[[6-(dimethylamino)-1-naphthyl]sulfonyl]pyrrolidin-2-yl]-carbonyl]-3-methylhexahydropyrrolo[3,2-b]pyrrol-2(1H)-one (IC50: 0.0011 mM); Human betaherpesvirus 5 [Borthwick 2003]
- (3S,3aR,6aS)-1-Acetyl-3-methyl-4-([(2S)-1-[(4-methylphenyl) sulfonyl]pyrrolidin-2-yl]carbonyl)hexahydropyrrolo-[3,2-b]pyrrol-2-one (IC50: 0.014 mM); Human betaherpesvirus 5 [Borthwick 2002]
- (3S,3aR,6aS)-1-Acetyl-4-[((2S)-1-[[5-(dimethylamino)-1-naphthyl] sulfonyl]pyrrolidin-2-yl)carbonyl]-3-methylhexahydropyrrolo[3,2-b]pyrrol-2(1H)-one (IC50: 0.00054 mM); Human betaherpesvirus 5 [Borthwick 2002]
- (3S,3aR,6aS)-1-Acetyl-4-[[(2S)-1-benzoylpyrrolidin-2-yl]carbonyl]-3-methylhexahydropyrrolo[3,2-b]pyrrol-2(1H)-one (IC50: 0.05 mM); Human betaherpesvirus 5 [Borthwick 2002]
- (3S,3aR,6aS)-4-[[(2S)-1-(1,1'-biphenyl-4-ylcarbonyl)-pyrrolidin-2-yl]carbonyl]-1-(cyclopropylcarbonyl)-3-methylhexahydropyrrolo[3,2-b]pyrrol-2(1H)-one (IC50: 0.0003 mM); Human betaherpesvirus 5 [Borthwick 2003]
- (3S,3aR,6aS)-4-[[(2S)-1-(4-chlorobenzoyl)pyrrolidin-2-yl]carbonyl]-1-(cyclopropylcarbonyl)-3-methylhexahydropyrrolo[3,2-b]pyrrol-1(2H)-one (IC50: 0.0014 mM); Human betaherpesvirus 5 [Borthwick 2003]
- (3S,3aR,6aS)-4-[[(2S)-1-(benzylsulfonyl)pyrrolidin-2-yl]carbonyl]-1-(cyclopropylcarbonyl)-3-methylhexahydropyrrolo[3,2-b]pyrrol-2(1H)-one (IC50: 0.0021 mM); Human betaherpesvirus 5 [Borthwick 2003]
- (3S,3aR,6aS)-4-[[(2S)-1-[(4-chlorophenyl)sulfonyl]pyrrolidin-2-yl]carbonyl]-1-(cyclopropylcarbonyl)-3-methylhexahydropyrrolo[3,2-b]pyrrol-2(1H)-one (IC50: 0.00084 mM); Human betaherpesvirus 5 [Borthwick 2003]
- (3S,3aR,6aS)-4-[[(2S)-1-[(5-chloro-3-methyl-1-benzothien-2-yl)carbonyl]pyrrolidin-2-yl]carbonyl]-1-(cyclopropylcarbonyl)-3-methylhexahydropyrrolo[3,2]pyrrol-2(1H)-one (IC50: 0.00019 mM); Human betaherpesvirus 5 [Borthwick 2003]
- 2-[2-(3,3-Dimethyl-butanoylamino)-3,3-dimethyl-butanoylamino]-N4,N4-dimethyl-N1-(1-methyl-2-oxo-propyl)-succinamide; Human betaherpesvirus 5 [Bonneau 1997]
- 2-[2-(3,3-Dimethyl-butanoylamino)-3,3-dimethyl-butanoylamino]-N4,N4-dimethyl-N1-(3,3,3-trifluoro-1-methyl-2-oxo-propyl)-succinamide; Human betaherpesvirus 5 [Bonneau 1997]
- 2-[2-(3,3-Dimethyl-butanoylamino)-3,3-dimethyl-butanoylamino]-N4,N4-dimethyl-N1-(3,3,4,4,4-pentafluoro-1-methyl-2-oxo-butyl)-succinamide; Human betaherpesvirus 5 [Bonneau 1997]
- 3-[((2S)-2-[[(3aS,6S,6aR)-4-(Cyclopropylcarbonyl)-6-methyl-5-oxohexahydropyrrolo[3,2-b]pyrrol-1(2H)-yl]carbonyl]pyrrolidin-1-yl)sulfonyl]-N,N-dimethylbenzamide (IC50: 0.00014 mM); Human betaherpesvirus 5 [Borthwick 2002]
- 3-[[((2S)-2-[[(3aS,6S,6aR)-4-(Cyclopropylcarbonyl)-6-methyl-5-oxohexahydropyrrolo[3,2-b]pyrrol-1(2H)-yl]-carbonyl]pyrrolidin-1-yl)sulfonyl]methyl]-N,N-dimethylbenzamide (IC50: 0.0022 mM); Human betaherpesvirus 5 [Borthwick 2002]
- 4-(2-Etoxy-acetyl)-6-methyl-5-oxohexahydropyrrolo-[3,2-b]pyrrole-1-carboxylic acid benzyl ester (IC50: 0.013 mM); Human betaherpesvirus 5 [Borthwick 2002]
- Ac-Gly-Val-Val-Asn-Ala chloromethyl ketone; Human betaherpesvirus 5 [Bonneau 1997]
- ac-VVNASC (Ki: 1.52 mM); Human betaherpesvirus 5 [LaFemina 1996]
- ac-VVNASCR (Ki: 0.628 mM); Human betaherpesvirus 5 [LaFemina 1996]
- ac-VVNASCRL (Ki: 0.390 mM); Human betaherpesvirus 5 [LaFemina 1996]
- BI31 (50% inhibitory at 0.0017 mM. Increasing inhibitor concentrations in cells expressing the active protease correlate with increasing cell proliferation); Human betaherpesvirus 5 [Cottier 2006]
- BI36 (50% inhibitory at 0.0005 mM. Increasing inhibitor concentrations in cells expressing the active protease correlate with increasing cell proliferation); Human betaherpesvirus 5 [Cottier 2006]
- BILC 821; Human betaherpesvirus 5 [Fernandes de Oliveira 2007]
- diisopropyl fluorophosphate; Herpes simplex virus [Hoog 1997]
- GVVNAACRLA (Ki: 0.072 mM); Human betaherpesvirus 5 [LaFemina 1996]
- GVVNASCRLA (Ki: 0.225 mM); Human betaherpesvirus 5 [LaFemina 1996]

References:
[Kan 1998] Kan, C.C. Cytomegalovirus assemblin (1998), Handbook of proteolytic enzymes (Barrett, A. J. , Rawlings, N. D. , Woessner, J. F. , eds. ) Academic Press, , 468-470.
[Darke 1998] Darke, P.L. Herpesvirus assemblin (1998), Handbook of proteolytic enzymes (Barrett, A. J. , Rawlings, N. D. , Woessner, J. F. , eds. ) Academic Press, , 470-472.
[Jupp 1998a] Jupp, R.; Mills, J.; Tigue, N.J.; Kay, J. Human herpesvirus type 6 assemblin (1998), Handbook of proteolytic enzymes (Barrett, A. J. , Rawlings, N. D. , Woessner, J. F. , eds. ) Academic Press, , 472-474.
[Jupp 1998b] Jupp, R.; Ritchie, A.; Robinson, M.; Broadhurst, A.; Mills, J. Epstein-Barr virus assemblin (1998), Handbook of proteolytic enzymes (Barrett, A. J. , Rawlings, N. D. , Woessner, J. F. , eds. ) Academic Press, , 474-476.
[McMillan 1998] McMillan, D.M.; Jupp, R.; Mills, J.; Kay, J. Varicella-zoster virus assemblin (1998), Handbook of proteolytic enzymes (Barrett, A. J. , Rawlings, N. D. , Woessner, J. F. , eds. ) Academic Press, , 476-478.
[Chen 1996] Chen, P.; Tsuge, H.; Almassy, R.J.; Gribskov, C.L.; Katoh, S.; Vanderpool, D.L.; Margosiak, S.A.; Pinko, C.; Matthews, D.A.; Kan, C.C. Structure of the human cytomegalovirus protease catalytic domain reveals a novel serine protease fold and catalytic triad (1996), Cell, 86, 835-843.
[Holwerda 1999] Holwerda, B. Activity in monomers of human cytomegalovirus protease (1999), Biochem. Biophys. Res. Commun., 259, 370-373.
[Yoakim 1998] Yoakim, C.; Ogilvie, W.W.; Cameron, D.R.; Chabot, C.; Guse, I.; Hache, B.; Naud, J.; OæMeara, J.A.; Palnte, R.; Deziel, R. beta-Lactam derivatives as inhibitors of human cytomegalovirus protease (1998), J. Med. Chem., 41, 2882-2891.
[Tomasselli 1996] Tomasselli, A.G.; Paddock, D.J.; Curry, K.A.; Garlick, R.L.; Leone, J.W.; Lull, J.M.; Mutchler, V.T.; Baker, C.A.; Cavey, G.S.; Methews, W.R.; Shelly, J.A.; Finzel, B.C.; Baldwin, E.T.; Wells, P.A.; Tomich, C.S.C. Recombinant human cytomegalovirus protease with a C-terminal (His)6 extension: purification, autocatalytic release of the mature enzyme, and biochemical characterization (1996), Protein Expr. Purif., 14, 343-352.
[McKercher 1997] McKercher, G.; Bonneau, P.R.; Lagace, L.; Thibeault, D.; Massaiol, M.J.; Krogsrud, R.; Lawetz, C.; McDonald, P.C.; Cordingley, M.G. Improved purification protocol of the HSV-1 protease catalytic domain, using immunoaffinity (1997), Biochem. Cell Biol., 75, 795-801.
[Gibson 1997] Gibson, W.; Hall, M.R.T. Assemblin, an essential herpesvirus proteinase (1997), Drug Des. Discov., 15, 39-47.
[Hall 1997] Hall, M.R.T.; Gibson, W. Independently cloned halves of cytomegalovirus assemblin An and Ac can restore proteolytic activity to assemblin mutants by intermolecular complementation (1997), J. Virol., 71, 956-964.
[Bonneau 1997] Bonneau, P.R.; Grand-Maitre, C.; Greenwood, D.J.; Lagac, L.; LaPlante, S.R.; Massariol., M.J.; Ogilvie, W.W.; OæMeara, J.A.; Kawai, S.H. Evidence of a conformational change in the human cytomegalovirus protease upon binding of peptidyl-activated carbonyl inhibitors (1997), Biochemistry, 36, 12644-12652.
[Hoog 1997] Hoog, S.S.; Smith, W.W.; Qiu, X.; Janson, C.A.; Hellmig, B.; McQuerney, M.S.; OæDonnell, K.; OæShannessy, D.; DiLella, A.G.; Abdel-Meguid, S.S. Active site cavity of herpesvirus protease revealed by the crystal structure of Herpes simplex virus protease/inhibitor complex (1997), Biochemistry, 36, 14023-14029.
[Margosiak 1996] Margosiak, S.A.; Vanderpool, D.L.; Sisson, W.; Pinko, C.; Kan, C.C. Dimerization of the human cytomegaolvirus protease: kinetic and biochemical characterization of the catalytic homodimer (1996), Biochemistry, 35, 5300-5307.
[Shieh 1996] Shieh, H.S.; Kurumbail, R.G.; Stevens, A.M.; Stegeman, R.A.; Sturman, E.J.; Pak, J.Y.; Wittwer, A.J.; Palmier, M.O.; Wiegand, R.C.; Holwerda, B.C.; Stallings, W.C. Three-dimensional structure of human cytomegalovirus protease (1996), Nature, 383, 279-282.
[Tong 1996] Tong, L.; Qian, C.; Massariol, M.J.; Bonneau, P.R.; Cordingley, M.G.; Lagace, L. A new serine-protease fold revealed by the crystal strucutre of human cytomegalovirus protease (1996), Nature, 383, 272-275.
[Snyder 1996] Snyder, S.W.; Edalji, R.P.; Lindh, F.G.; Walter, K.A.; Solomon, L.; Pratt, S.; Steffy, K.; Holzman, T.F. Initial characterization of autoprocessing and active-center mutants of CMV proteinase (1996), J. Protein Chem., 15, 763-774.
[LaFemina 1996] LaFemina, R.L.; Bakshl, K.; Long, W.J.; Pramanik, B.; Veloski, C.A.; Wolanski, B.S.; Marcy, A.L.; Hazuda, D.J. Characterization of a soluble stable human cytomegalovirus protease and inhibition by M-site peptide mimics (1996), J. Virol., 70, 4819-4824.
[Darke 1996] Darke, P.L.; Cole, J.L.; Waxman, L.; Hall, D.L.; Sardana, K.; Kuo, L.C. Active human cytomegalovirus protease is a dimer (1996), J. Biol. Chem., 271, 7445-7449.
[Darke 1994] Darke, P.L.; Chen, E.; Hall, D.L.; Sardanna, M.K.; Veloski, C.A.; LaFemina, R.L.; Shafer, J.A.; Kuo, L.C. Purification of active Herpes simplex virus-1 protease expressed in Escherichia coli (1994), J. Biol. Chem., 269, 18708-18711.
[Hall 1996] Hall, M.R.T.; Gibson, W. Cytomegalovirus assemblin: the amino and carboxy domains of the proteinase form active enzyme when separately cloned and coexpressed in eukaryotic cells (1996), J. Virol., 70, 5395-5404.
[Burck 1994] Burck, P.J.; Berg, D.H.; Luk, T.P.; Sassmannshausen, L.M.; Wakulchik, M.; Smith, D.P.; Hsiung, H.M.; Becker, G.W.; Gibson, W.; Villarreal, E.C. Human cytomegalovirus maturational proteinase: expression in Escherichia coli, purification, and enzymatic characterization by using peptide substrate mimics of natural cleavage sites (1994), J. Virol., 68, 2937-2946.
[Smith 1994] Smith, M.C.; Giordano, J.; Cook, J.A.; Wakulchik, M.; Villarreal, E.C.; Becker, G.W.; Bemis, K.; Labus, J.; Manetta, J.S. Purification and kinetic characterization of human cytomegalovirus assemblin (1994), Methods Enzymol., 244, 417-423.
[Tigue 1996] Tigue, N.; Matharu, P.J.; Roberts, N.A.; Mills, J.S.; Kay, J.; Rupp, R. Cloning, expression, and characterization of the proteinase from human herpesvirus 6 (1996), J. Virol., 70, 4136-4141.
[Donaghy 1995] Donaghy, G.; Jupp, R. Characterization of the Epstein-Barr virus proteinase and comparison with the human cytomegalovirus proteinase (1995), J. Virol., 69, 1265-1270.
[McMillan 1997] McMillan, D.J.; Kay, J.; Mills, J.S. Characterization ot the proteinase specified by vircella-zoster virus gene 33 (1997), J. Gen. Virol., 78, 2153-2157.
[Qian 2000] Qian, C.; Lagace, L.; Massariol, M.J.; Chabot, C.; Yoakim, C.; Deziel, R.; Tong, L. A rational approach towards successful crystallization and crystal treatment of human cytomegalovirus protease and its inhibitor complex (2000), Acta Crystallogr. Sect. D, 56, 175-180.
[Khayat 2001] Khayat, R.; Batra, R.; Massariol, M.J.; Lagace, L.; Tong, L. Investigating the role of histidine 157 in the catalytic activity of human cytomegalovirus protease (2001), Biochemistry, 40, 6344-6351.
[Khayat 2003] Khayat, R.; Batra, R.; Qian, C.; Halmos, T.; Bailey, M.; Tong, L. Structural and biochemical studies of inhibitor binding to human cytomegalovirus protease (2003), Biochemistry, 42, 885-891.
[Khayat 2004] Khayat, R.; Batra, R.; Bebernitz, G.A.; Olson, M.W.; Tong, L. Characterization of the monomer-dimer equilibrium of human cytomegalovirus protease by kinetic methods (2004), Biochemistry, 43, 316-322.
[Borthwick 2000] Borthwick, A.D.; Angier, S.J.; Crame, A.J.; Exall, A.M.; Haley, T.M.; Hart, G.J.; Mason, A.M.; Pennell, A.M.; Weingarten, G.G. Design and synthesis of pyrrolidine-5,5-trans-lactams (5-oxo-hexahydro-pyrrolo[3,2-b]pyrroles) as novel mechanism-based inhibitors of human cytomegalovirus protease. 1. The alpha-methyl-trans-lactam template (2000), J. Med. Chem., 43, 4452-4464.
[Borthwick 2002] Borthwick, A.D.; Crame, A.J.; Ertl, P.F.; Exall, A.M.; Haley, T.M.; Hart, G.J.; Mason, A.M.; Pennell, A.M.; Singh, O.M.; Weingarten, G.G.; Woolven, J.M. Design and synthesis of pyrrolidine-5,5-trans-lactams (5-oxohexahydropyrrolo[3,2-b]pyrroles) as novel mechanism-based inhibitors of human cytomegalovirus protease. 2. Potency and chirality (2002), J. Med. Chem., 45, 1-18.
[Borthwick 2003] Borthwick, A.D.; Davies, D.E.; Ertl, P.F.; Exall, A.M.; Haley, T.M.; Hart, G.J.; Jackson, D.L.; Parry, N.R.; Patikis, A.; Trivedi, N.; Weingarten, G.G.; Woolven, J.M. Design and synthesis of pyrrolidine-5,5'-trans-lactams (5-oxo-hexahydropyrrolo[3,2-b]pyrroles) as novel mechanism-based inhibitors of human cytomegalovirus protease. 4. Antiviral activity and plasma stability (2003), J. Med. Chem., 46, 4428-4449.
[Chan 2002] Chan, C.K.; Brignole, E.J.; Gibson, W. Cytomegalovirus assemblin (pUL80a): cleavage at internal site not essential for virus growth; proteinase absent from virions (2002), J. Virol., 76, 8667-8674.
[Batra 2001] Batra, R.; Khayat, R.; Tong, L. Molecular mechanism for dimerization to regulate the catalytic activity of human cytomegalovirus protease (2001), Nat. Struct. Biol., 8, 810-817.
[de Oliveira 2003] de Oliveira, C.A.; Guimaraes, C.R.; Barreiro, G.; de Alencastro, R.B. Investigation of the induced-fit mechanism and catalytic activity of the human cytomegalovirus protease homodimer via molecular dynamics simulations (2003), Proteins Struct. Funct. Genet., 52, 483-491.
[geitmann 2004] geitmann, M.; Danielson, E.H. Studies of substrate-induced conformational changes in human cytomegalovirus protease using optical biosensor technology (2004), Anal. Biochem., 332, 203-214.
[Loveland 2005] Loveland, A.N.; Chan, C.K.; Brignole, E.J.; Gibson, W. Cleavage of human cytomegalovirus protease pUL80a at internal and cryptic sites is not essential but enhances infectivity (2005), J. Virol., 79, 12961-12968.
[Cottier 2006] Cottier, V.; Barberis, A.; Luethi, U. Novel yeast cell-based assay to screen for inhibitors of human cytomegalovirus protease in a high-throughput format (2006), Antimicrob. Agents Chemother., 50, 565-571.
[Fernandes de Oliveira 2007] Fernandes de Oliveira, C.A.; Werneck Guimaraes, C.R.; Barreiro, G.; Bicca de Alencastro, R. Human cytomegalovirus protease: Why is the dimer required for catalytic activity? (2007), J. Chem. Theory Comput., 3, 278-288.
[Brignole 2007] Brignole, E.J.; Gibson, W. Enzymatic activities of human cytomegalovirus maturational protease assemblin and its precursor (pPR, pUL80a) are comparable: [corrected] maximal activity of pPR requires self-interaction through its scaffolding domain (2007), J. Virol., 81, 4091-4103.
[Harper 2009] Harper, J.D.; Thuet, J.; Lechtreck, K.F.; Hardham, A.R. Proteins related to green algal striated fiber assemblin are present in stramenopiles and alveolates (2009), Protoplasma, 236, 97-101.
[Fernandes 2011] Fernandes, S.; Brignole, E.; Taori, K.; Gibson, W. Cytomegalovirus capsid protease: Biological substrates are cleaved more efficiently by full-length enzyme (pUL80a) than by the catalytic domain (Assemblin) (2011), J. Virol., 85, 3526-3534.
[Gable 2014] Gable, J.; Lee, G.; Jaishankar, P.; Hearn, B.; Waddling, C.; Renslo, A.; Craik, C. Broad-spectrum allosteric inhibition of herpesvirus proteases (2014), Biochemistry, 53, 4648-4660.
[Sabit 2013] Sabit, H.; Dahan, A.; Sun, J.; Provoda, C.J.; Lee, K.D.; Hilfinger, J.H.; Amidon, G.L. Cytomegalovirus protease targeted prodrug development (2013), Mol. Pharm., 10, 1417-1424.
[Yang 2012] Yang, K.; Wills, E.G.; Baines, J.D. Release of the herpes simplex virus 1 protease by self cleavage is required for proper conformation of the portal vertex (2012), Virology, 429, 63-73.
[Zuehlsdorf 2015] Zuehlsdorf, M.; Werten, S.; Klupp, B.G.; Palm, G.J.; Mettenleiter, T.C.; Hinrichs, W. Dimerization-induced allosteric changes of the oxyanion-hole loop activate the pseudorabies virus assemblin pUL26N, a herpesvirus serine protease (2015), PLoS Pathog., 11, e1005045 .